Reaction: Phenylalanyl-Tyrosine [side 1] = Phenylalanyl-Tyrosine [side 2]
Mass and charge balanced. Transport between compartments.

The same reaction in each source database:
- BiGG: Phenylalanyl-Tyrosine [model boundary] = Phenylalanyl-Tyrosine [extracellular]

Names: Exchange of Phetyr

Source identifiers: BiGG EX_phetyr_e
MetaNetX MNXR157033
